MNXR132915: firefly luciferase

Reaction: CTP + Dehydroluciferyladenylate = Adenosine-5'-tetraphospho-5'-cytosine + dehydroluciferin
Not balanced or not checked.
Compounds:
- CTP (MNXM1103718; chebi:37563), C9H12N3O14P3, charge -4, SMILES NC1=NC(=O)N([C@@H]2O[C@H](COP(=O)([O-])OP(=O)([O-])OP(=O)([O-])[O-])[C@@H](O)[C@H]2O)C=C1
- Dehydroluciferyladenylate (MNXM167618; sabiorkM:20750)
- Adenosine-5'-tetraphospho-5'-cytosine (MNXM166889; sabiorkM:20745)
- dehydroluciferin (MNXM167617; chebi:134221), C11H6N2O3S2, charge 0, SMILES O=C(O)C1=CSC(C2=NC3=C(C=C(O)C=C3)S2)=N1
EC numbers: 1.13.12.7 (firefly luciferase)

The same reaction in each source database:
- SABIO-RK 6739: CTP + Dehydroluciferyladenylate = Adenosine-5'-tetraphospho-5'-cytosine + Dehydroluciferin
